Potassium channel complex (Kcna5, Kcnab1)
Organism: Rattus norvegicus
Source: CORUM 5.0

Subunits:
Kcna5
Kcnab1